MNXR155110: CDP-diacylglycerol synthase(18:2(9Z,12Z)/16:0)

Reaction: CDP-1,2-diacyl-sn-glycerol(18:2(9Z,12Z)/16:0) (MNXM1092663) + diphosphate (MNXM11) = 1-9,12-octadecadienoyl-2-hexadecanoyl-sn-glycerol-3-phosphate (MNXM1093562) + CTP (MNXM1103718)
Not balanced or not checked.
Compounds:
- CDP-1,2-diacyl-sn-glycerol(18:2(9Z,12Z)/16:0) (MNXM1092663; biggM:cdp12dgr182n6160)
- diphosphate (MNXM11; chebi:33019), HO7P2, charge -3, SMILES [H]OP(=O)([O-])OP(=O)([O-])[O-]
- 1-9,12-octadecadienoyl-2-hexadecanoyl-sn-glycerol-3-phosphate (MNXM1093562; biggM:pa182n6160)
- CTP (MNXM1103718; chebi:37563), C9H12N3O14P3, charge -4, SMILES NC1=NC(=O)N([C@@H]2O[C@H](COP(=O)([O-])OP(=O)([O-])OP(=O)([O-])[O-])[C@@H](O)[C@H]2O)C=C1

The same reaction in each source database:
- BiGG CDPDAGS_LNA_PALM_c (CDP-diacylglycerol synthase(18:2(9Z,12Z)/16:0)): Diphosphate + CDP-1,2-diacyl-sn-glycerol(18:2(9Z,12Z)/16:0) = CTP C9H12N3O14P3 + H+ + 1-9,12-octadecadienoyl-2-hexadecanoyl-sn-glycerol-3-phosphate
